Organism: Streptococcus gordonii (strain Challis / ATCC 35105 / BCRC 15272 / CH1 / DL1 / V288)

Sub-pathway: L-leucine from 3-methyl-2-oxobutanoate
Step 2 of 4: 3-isopropylmalate dehydratase large subunit, gene leuC (SGO_0909), UniProt A8AWP5, EC 4.2.1.33
  (2R,3S)-3-isopropylmalate = (2S)-2-isopropylmalate [RHEA:32287]
  Cofactors: [4Fe-4S] cluster
  Evidence for the pathway: by sequence model
Step 2 of 4: 3-isopropylmalate dehydratase small subunit, gene leuD (SGO_0910), UniProt A8AWP6, EC 4.2.1.33
  (2R,3S)-3-isopropylmalate = (2S)-2-isopropylmalate [RHEA:32287]
  Evidence for the pathway: by sequence model

Pathway: L-leucine biosynthesis (amino-acid biosynthesis) in Streptococcus gordonii (strain Challis / ATCC 35105 / BCRC 15272 / CH1 / DL1 / V288).
